L-aspartate:phenylpyruvate aminotransferase
KEGG reaction R00695

Equation:
L-Aspartate + Phenylpyruvate <=> Oxaloacetate + L-Phenylalanine

Compounds:
* Oxaloacetate (C00036, C4H4O5)
* L-Aspartate (C00049, C4H7NO4)
* L-Phenylalanine (C00079, C9H11NO2)
* Phenylpyruvate (C00166, C9H8O3)

Substrate-product pairs:
* Oxaloacetate / L-Aspartate (RC00006)
* L-Phenylalanine / Phenylpyruvate (RC00006)

Enzymes:
* aspartate---phenylpyruvate transaminase (EC 2.6.1.70)

Cross-references:
* RHEA: 14100
